Curated chemical-gene interactions, Comparative Toxicogenomics Database
Organism: Homo sapiens

The compound results in decreased activity of protein:
- CYP1A1, CYP1A2 (PMID 21053930)

The compound results in increased expression of mRNA:
- CYP1A1 (PMID 8866830)

Interactions in context:
- the compound binds to and results in decreased activity of CYP1B1 protein (PMID 19563207, 21053930)
- the compound inhibits the reaction [CYP2C9 protein results in increased hydroxylation of Flurbiprofen] (PMID 21053930)
- the compound binds to and results in decreased activity of CYP3A4 protein (PMID 21053930)

Compound: 4'-methoxyflavone (MeSH C487850)
